Network of interactions linking mass spectrometry and RNA-Seq results
Deciphering the Impact of AKT1 Pathogenic Variants in Juvenile Granulosa Cell Tumors Using a Drosophila Model. Reiner A. Veitia, et al. Mol Cell Proteomics. 2025 Dec;24(12). PMC12757477, F8

Network of interactions linking mass spectrometry and RNA-Seq results. The network was constructed using Cytoscape 3.8.0 (http://www.cytoscape.org) (27). The pathways shown to be significantly affected by WT AKT1 overexpression were derived from the PANGEA analysis of 255 DEPs (corrected p values < 0.05, Table S3). Genes/proteins deregulated at both transcriptomic and proteomic levels have been highlighted by a thick black line. DEP, differentially expressed protein; PANGEA, PAthway, Network and Gene set Enrichment Analysis

Possible Homo sapiens genes, matched automatically to the figure's text: RHO, RTN1, ARFRP1, GALE, OAT, AKT1, SIN3A, CDK5, RAB14, PC, CAD, CTCF
